MNXR126814: ATP:GTP adenylyltransferase (cyclizing)

Reaction: 2',3'-cGAMP + 2 diphosphate = GTP + ATP
Mass and charge balanced.
Compounds:
- 2',3'-cGAMP (MNXM1100360; chebi:143093), C20H22N10O13P2, charge -2, SMILES NC1=NC2=C(N=CN2[C@@H]2O[C@@H]3COP(=O)([O-])O[C@H]4[C@@H](O)[C@H](N5C=NC6=C(N)N=CN=C65)O[C@@H]4COP(=O)([O-])O[C@@H]2[C@@H]3O)C(=O)N1
- diphosphate (MNXM11; chebi:33019), HO7P2, charge -3, SMILES [H]OP(=O)([O-])OP(=O)([O-])[O-]
- GTP (MNXM1103553; chebi:37565), C10H12N5O14P3, charge -4, SMILES NC1=NC2=C(N=CN2[C@@H]2O[C@H](COP(=O)([O-])OP(=O)([O-])OP(=O)([O-])[O-])[C@@H](O)[C@H]2O)C(=O)N1
- ATP (MNXM3; chebi:30616), C10H12N5O13P3, charge -4, SMILES NC1=NC=NC2=C1N=CN2[C@@H]1O[C@H](COP(=O)([O-])OP(=O)([O-])OP(=O)([O-])[O-])[C@@H](O)[C@H]1O
EC numbers: 2.7.7.86 (cyclic GMP-AMP synthase)

The same reaction in each source database:
- KEGG R10462 (ATP:GTP adenylyltransferase (cyclizing)): ATP + GTP <=> 2 Diphosphate + Cyclic GMP-AMP
- MetaCyc RXN-14337: ATP + GTP => 2 diphosphate + 2',3'-cyclic GMP-AMP
- Rhea 42064: GTP + ATP = 2',3'-cGAMP + 2 diphosphate
- ModelSEED rxn40256 (ATP:GTP adenylyltransferase (cyclizing)): ATP + GTP = 2 PPi + 2 H+ + Cyclic GMP-AMP
